Tmem184a (MGI:MGI:2385897)
GO-CAM causal activity model. Organism: Mus musculus.

Annotated activities:
- Tmem184a acts causally upstream of or within germ-line sex determination [mutant phenotype: PMID 18321981]
- Tmem184a acts causally upstream of or within regulation of protein localization [mutant phenotype: PMID 18321981]
- Tmem184a acts causally upstream of or within regulation of secretion [mutant phenotype: PMID 18321981]
Other statements:
- Tmem184a (located in early endosome membrane) [direct assay: PMID 18321981]
- Tmem184a (located in endosome) [direct assay: PMID 18321981]